Drug: Reproterol (INN)
KEGG drug D08474

Properties
* Formula: C18H23N5O5
* Exact mass: 389.1699
* Mol weight: 389.4057

Efficacy
* Antiasthmatic;
* beta2-Sympathomimetic;
* Bronchodilator

Targets
* beta2-adrenergic receptor agonist

Pathways of the targets
* Calcium signaling pathway (hsa04020)
* Neuroactive ligand-receptor interaction (hsa04080)
* Endocytosis (hsa04144)
* Salivary secretion (hsa04970)

Interactions
* Drug interaction

Classification
* Anatomical Therapeutic Chemical (ATC) classification > R RESPIRATORY SYSTEM > R03 DRUGS FOR OBSTRUCTIVE AIRWAY DISEASES > R03A ADRENERGICS, INHALANTS > R03AC Selective beta-2-adrenoreceptor agonists > R03AC15 Reproterol
* Anatomical Therapeutic Chemical (ATC) classification > R RESPIRATORY SYSTEM > R03 DRUGS FOR OBSTRUCTIVE AIRWAY DISEASES > R03C ADRENERGICS FOR SYSTEMIC USE > R03CC Selective beta-2-adrenoreceptor agonists > R03CC14 Reproterol
* Target-based classification of drugs > G Protein-coupled receptors > Rhodopsin family > Adrenaline > beta2-adrenergic receptor > Reproterol [ATC:R03AC15 R03CC14]

Comment
* ATC code:

Cross-references
* CAS:
* 54063-54-6
* PubChem:
* LigandBox:
* NIKKAJI:
